Cadmium Chloride (part 29 of 32)
Mus musculus, Comparative Toxicogenomics Database, MeSH D019256

- Cadmium Chloride results in decreased cell growth, in Prosencephalon, Neurons, Cell Line, Tumor (PMID 30213552)
- Cadmium Chloride results in decreased cell growth, in Sertoli Cells, Cell Line (PMID 30615929)
- HSF1 protein inhibits the reaction [Cadmium Chloride results in decreased cell growth], in Prosencephalon, Neurons, Cell Line, Tumor (PMID 30213552)
- HSPB2 protein inhibits the reaction [Cadmium Chloride results in decreased cell growth], in Prosencephalon, Neurons, Cell Line, Tumor (PMID 30213552)
- MAPT protein affects the reaction [Cadmium Chloride results in decreased cell growth], in Prosencephalon, Neurons, Cell Line, Tumor (PMID 30213552)
- Cadmium Chloride results in decreased cell maturation, in Bone Marrow, Dendritic Cells, Cells, Cultured (PMID 24583143)
- 3-(2,4-dichloro-5-methoxyphenyl)-2-sulfanyl-4(3H)-quinazolinone promotes the reaction [[Cadmium Chloride results in increased abundance of Cadmium] which results in decreased cell population proliferation], in Liver, Cell Line (PMID 34952138)
- 4-(4-fluorophenyl)-2-(4-hydroxyphenyl)-5-(4-pyridyl)imidazole inhibits the reaction [Cadmium Chloride results in decreased cell population proliferation], in Brain, Lateral Ventricles, Neural Stem Cells, Cells, Cultured (PMID 28163110)
- ACHE mutant form inhibits the reaction [Cadmium Chloride results in decreased cell population proliferation], in Cholinergic Neurons, Cell Line, Tumor (PMID 25201352, 26026611)
- APP mutant form inhibits the reaction [Cadmium Chloride results in decreased cell population proliferation], in Cholinergic Neurons, Cell Line, Tumor (PMID 26026611)
- ATG16L1 protein affects the reaction [Cadmium Chloride results in decreased cell population proliferation], in Embryo, Mammalian, Fibroblasts (PMID 29218509)
- Cadmium Chloride results in decreased cell population proliferation, in Cholinergic Neurons, Cell Line, Tumor (PMID 25201352, 26026611)
- Cadmium Chloride results in decreased cell population proliferation, in Macrophages, Cell Line (PMID 11031323)
- Cadmium Chloride results in decreased cell population proliferation, in Hepatocytes (PMID 16555952)
- Cadmium Chloride results in decreased cell population proliferation, in Brain, Lateral Ventricles, Neural Stem Cells, Cells, Cultured (PMID 28163110)
- Cadmium Chloride results in decreased cell population proliferation, in Embryo, Mammalian, Fibroblasts (PMID 29218509)
- [Cadmium Chloride results in increased abundance of Cadmium] which results in decreased cell population proliferation, in Neural Stem Cells, Cells, Cultured (PMID 31614173)
- [Cadmium Chloride results in increased abundance of Cadmium] which results in decreased cell population proliferation, in Liver, Cell Line (PMID 34952138)
- Cadmium Chloride results in increased cell population proliferation, in Lung, Epithelial Cells, Cells, Cultured (PMID 23948867)
- Cadmium Chloride results in increased cell population proliferation, in Macrophages, Cell Line, Tumor (PMID 35843418)
- Chloroquine inhibits the reaction [Cadmium Chloride results in increased cell population proliferation], in Macrophages, Cell Line, Tumor (PMID 35843418)
- CHRM1 mutant form promotes the reaction [Cadmium Chloride results in decreased cell population proliferation], in Cholinergic Neurons, Cell Line, Tumor (PMID 26026611)
- GSK3B mutant form inhibits the reaction [Cadmium Chloride results in decreased cell population proliferation], in Cholinergic Neurons, Cell Line, Tumor (PMID 26026611)
- MAPK10 protein affects the reaction [Cadmium Chloride results in decreased cell population proliferation], in Brain, Lateral Ventricles, Neural Stem Cells, Cells, Cultured (PMID 28163110)
- pyrazolanthrone inhibits the reaction [Cadmium Chloride results in decreased cell population proliferation], in Brain, Lateral Ventricles, Neural Stem Cells, Cells, Cultured (PMID 28163110)
- [Tetradecanoylphorbol Acetate co-treated with Cadmium Chloride] results in increased cell population proliferation, in Embryo, Mammalian, Fibroblasts, Cell Line (PMID 27432484)
- 1,2-bis(2-aminophenoxy)ethane N,N,N',N'-tetraacetic acid acetoxymethyl ester inhibits the reaction [Cadmium Chloride affects cellular calcium ion homeostasis], in Testis, Cell Line, Transformed (PMID 36731763)
- Cadmium Chloride affects cellular calcium ion homeostasis, in Hepatocytes (PMID 16555952)
- Cadmium Chloride affects cellular calcium ion homeostasis, in Testis, Cell Line, Transformed (PMID 36731763)
- [Cadmium Chloride results in increased abundance of Cadmium] which affects cellular calcium ion homeostasis, in Cerebral Cortex, Neurons, Cells, Cultured, Cytosol (PMID 33617915)
- Acetylcysteine inhibits the reaction [[Cadmium Chloride results in increased abundance of Cadmium] which results in decreased cellular metabolic process], in Leydig Cells, Cell Line (PMID 30796935)
- [ACHE protein affects the susceptibility to Acetylcysteine] affects the reaction [Cadmium Chloride results in decreased cellular metabolic process], in Cholinergic Neurons, Cell Line, Tumor (PMID 29253600)
- benzyloxycarbonylvalyl-alanyl-aspartyl fluoromethyl ketone inhibits the reaction [Cadmium Chloride results in decreased cellular metabolic process], in Lung, Epithelial Cells, Cell Line, Transformed (PMID 39587603)
- Cadmium Chloride results in decreased cellular metabolic process, in Cholinergic Neurons, Cell Line, Tumor (PMID 29253600)
- Cadmium Chloride results in decreased cellular metabolic process, in Insulin-Secreting Cells, Cell Line, Tumor (PMID 35457000)
- Cadmium Chloride results in decreased cellular metabolic process, in Testis, Cell Line, Transformed (PMID 39038763)
- Cadmium Chloride results in decreased cellular metabolic process, in Lung, Epithelial Cells, Cell Line, Transformed (PMID 39587603)
- Cadmium Chloride results in decreased cellular metabolic process, in Leydig Cells, Cell Line, Transformed (PMID 36750343)
- [Cadmium Chloride results in increased abundance of Cadmium] which results in decreased cellular metabolic process, in Hepatocytes, Cells, Cultured (PMID 31166132)
- [Cadmium Chloride results in increased abundance of Cadmium] which results in decreased cellular metabolic process, in Neurons, Cell Line, Tumor (PMID 30614199, 36336035)
- [Cadmium Chloride results in increased abundance of Cadmium] which results in decreased cellular metabolic process, in Leydig Cells, Cell Line (PMID 30796935, 32199951)
- [Cadmium Chloride results in increased abundance of Cadmium] which results in decreased cellular metabolic process, in Neural Stem Cells, Cells, Cultured (PMID 31614173)
- [Cadmium Chloride results in increased abundance of Cadmium] which results in decreased cellular metabolic process, in Cerebral Cortex, Neurons, Cells, Cultured (PMID 33617915)
- [Cadmium Chloride results in increased abundance of Cadmium] which results in decreased cellular metabolic process, in Neural Stem Cells (PMID 33387572)
- [Cadmium Chloride results in increased abundance of Cadmium] which results in decreased cellular metabolic process, in Liver, Cell Line (PMID 34952138)
- [Cadmium Chloride results in increased abundance of Cadmium] which results in decreased cellular metabolic process, in Hepatic Stellate Cells, Cells, Cultured (PMID 37236586)
- [Cadmium Chloride results in increased abundance of Cadmium] which results in decreased cellular metabolic process, in Hippocampus, Neurons, Cells, Cultured (PMID 36336035)
- [Cadmium Chloride results in increased abundance of Cadmium] which results in decreased cellular metabolic process, in Myoblasts, Cell Line, Transformed (PMID 31048218)
- CHRM1 protein affects the reaction [Cadmium Chloride results in decreased cellular metabolic process], in Cholinergic Neurons, Cell Line, Tumor (PMID 29253600)
- CHRM3 protein affects the reaction [Cadmium Chloride results in decreased cellular metabolic process], in Cholinergic Neurons, Cell Line, Tumor (PMID 29253600)
- CTH protein affects the reaction [[Cadmium Chloride results in increased abundance of Cadmium] which results in decreased cellular metabolic process], in Hepatocytes, Cells, Cultured (PMID 31166132)
- CTH protein affects the reaction [[Cadmium Chloride results in increased abundance of Cadmium] which results in decreased cellular metabolic process], in Myoblasts, Cell Line, Transformed (PMID 31048218)
- [CTH protein affects the susceptibility to [Cadmium Chloride results in increased abundance of Cadmium]] which affects cellular metabolic process, in Hepatocytes, Cells, Cultured (PMID 31166132)
- METTL3 protein inhibits the reaction [[Cadmium Chloride results in increased abundance of Cadmium] which results in decreased cellular metabolic process], in Hepatic Stellate Cells, Cells, Cultured (PMID 37236586)
- MT1 protein affects the reaction [[Cadmium Chloride results in increased abundance of Cadmium] which results in decreased cellular metabolic process], in Myoblasts, Cell Line, Transformed (PMID 31048218)
- MT1 protein affects the reaction [sodium bisulfide inhibits the reaction [[Cadmium Chloride results in increased abundance of Cadmium] which results in decreased cellular metabolic process]], in Myoblasts, Cell Line, Transformed (PMID 31048218)
- NFE2L2 protein affects the reaction [[Cadmium Chloride results in increased abundance of Cadmium] which results in decreased cellular metabolic process], in Hepatocytes, Cells, Cultured (PMID 31166132)
- [NFE2L2 protein affects the susceptibility to [Cadmium Chloride results in increased abundance of Cadmium]] which affects cellular metabolic process, in Hepatocytes, Cells, Cultured (PMID 31166132)
- PINK1 protein affects the reaction [[Cadmium Chloride results in increased abundance of Cadmium] which results in decreased cellular metabolic process], in Liver, Cell Line (PMID 34952138)
- propargylglycine promotes the reaction [[Cadmium Chloride results in increased abundance of Cadmium] which results in decreased cellular metabolic process], in Myoblasts, Cell Line, Transformed (PMID 31048218)
- sodium bisulfide inhibits the reaction [[Cadmium Chloride results in increased abundance of Cadmium] which results in decreased cellular metabolic process], in Myoblasts, Cell Line, Transformed (PMID 31048218)
- [[Cadmium Chloride results in increased abundance of Cadmium] which affects cellular metal ion homeostasis] which affects the abundance of Cadmium, in Liver (PMID 35212737)
- [[Cadmium Chloride results in increased abundance of Cadmium] which affects cellular metal ion homeostasis] which affects the abundance of Iron, in Liver (PMID 35212737)
- [[Cadmium Chloride results in increased abundance of Cadmium] which affects cellular metal ion homeostasis] which affects the abundance of Manganese, in Liver (PMID 35212737)
- [[Cadmium Chloride results in increased abundance of Cadmium] which affects cellular metal ion homeostasis] which affects the abundance of Zinc, in Liver (PMID 35212737)
- [Cadmium Chloride results in increased abundance of Cadmium] which results in decreased cellular respiration, in Insulin-Secreting Cells, Cells, Cultured (PMID 33038468)
- Cadmium Chloride results in increased cellular response to cadmium ion, in Hepatocytes, Cells, Cultured (PMID 29116755)
- CTH protein inhibits the reaction [Cadmium Chloride results in increased cellular response to cadmium ion], in Hepatocytes, Cells, Cultured (PMID 29116755)
- sodium tetrasulfide inhibits the reaction [Cadmium Chloride results in increased cellular response to cadmium ion], in Hepatocytes, Cells, Cultured (PMID 29116755)
- Cadmium Chloride affects cellular response to DNA damage stimulus, in Upper Gastrointestinal Tract (PMID 23503628)
- Cadmium Chloride affects cellular response to DNA damage stimulus, in Lower Gastrointestinal Tract (PMID 23503628)
- Cadmium Chloride results in increased cellular response to DNA damage stimulus, in Testis (PMID 23395783)
- Cadmium Chloride results in increased cellular response to DNA damage stimulus, in Bone Marrow, Dendritic Cells, Cells, Cultured (PMID 24583143)
- Cadmium Chloride results in increased cellular response to DNA damage stimulus, in Brain (PMID 18548748)
- Taurine inhibits the reaction [Cadmium Chloride results in increased cellular response to DNA damage stimulus], in Brain (PMID 18548748)
- Cadmium Chloride results in increased cellular response to stress, in Hepatocytes, Cells, Cultured (PMID 29116755)
- CTH protein inhibits the reaction [Cadmium Chloride results in increased cellular response to stress], in Hepatocytes, Cells, Cultured (PMID 29116755)
- sodium tetrasulfide inhibits the reaction [Cadmium Chloride results in increased cellular response to stress], in Hepatocytes, Cells, Cultured (PMID 29116755)
- Cadmium Chloride affects cellular zinc ion homeostasis, in Placenta (PMID 37487938)
- [Cadmium Chloride results in increased abundance of Cadmium] which affects cellular zinc ion homeostasis, in Myoblasts, Cell Line, Transformed (PMID 31048218)
- sodium bisulfide inhibits the reaction [[Cadmium Chloride results in increased abundance of Cadmium] which affects cellular zinc ion homeostasis], in Myoblasts, Cell Line, Transformed (PMID 31048218)
- [Cadmium Chloride results in increased abundance of Cadmium] which results in decreased central nervous system neuron differentiation, in Dentate Gyrus, Adult Stem Cells, Neural Stem Cells, Cells, Cultured (PMID 31271426)
- Cadmium Chloride results in increased cholesterol biosynthetic process, in Plasma (PMID 27634282)
- Cadmium Chloride results in decreased cholesterol homeostasis, in Blood, Serum (PMID 37482320)
- [Cadmium Chloride affects cholesterol metabolic process] which results in decreased abundance of Cholesterol, HDL, in Serum (PMID 30375035)
- [Cadmium Chloride results in increased abundance of Cadmium] which affects cholesterol metabolic process, in Liver (PMID 37236586)
- [[Cadmium Chloride results in increased abundance of Cadmium] which affects cholesterol metabolic process] which results in increased abundance of Cholesterol, in Liver (PMID 37236586)
- Cadmium Chloride results in increased cholesterol metabolic process, in Serum (PMID 31152847)
- [Cadmium Chloride results in increased cholesterol metabolic process] which results in increased abundance of Cholesterol, in Serum (PMID 31152847)
- Acetylcysteine inhibits the reaction [Cadmium Chloride affects choline metabolic process], in Liver (PMID 38241915)
- baicalin promotes the reaction [Acetylcysteine inhibits the reaction [Cadmium Chloride affects choline metabolic process]], in Liver (PMID 38241915)
- Cadmium Chloride affects choline metabolic process, in Liver (PMID 38241915)
- Cadmium Chloride results in decreased chromatin organization, in Embryonic Stem Cells (PMID 26562325)
- Cadmium Chloride affects coenzyme A metabolic process, in Kidney Tubules, Proximal (PMID 26235813)
- [Cadmium Chloride affects coenzyme A metabolic process] which results in decreased abundance of Coenzyme A, in Kidney Tubules, Proximal (PMID 26235813)
- [APOE gene polymorphism results in increased susceptibility to [Cadmium Chloride results in increased abundance of Cadmium]] which results in decreased cognition (PMID 31626305)
- [Cadmium Chloride results in increased abundance of Cadmium] which results in decreased cognition (PMID 32735850)
- Curcumin inhibits the reaction [[Cadmium Chloride results in increased abundance of Cadmium] which results in decreased cognition] (PMID 32735850)
- Pioglitazone inhibits the reaction [[Cadmium Chloride results in increased abundance of Cadmium] which results in decreased cognition] (PMID 32735850)
- [[Cadmium Chloride results in increased abundance of Cadmium] which co-treated with Dietary Fats] results in increased collagen biosynthetic process, in Heart (PMID 30912652)
- [Cadmium Chloride results in increased abundance of Cadmium] which results in increased collagen fibril organization, in Lung (PMID 37022104)
- Polystyrenes promotes the reaction [[Cadmium Chloride results in increased abundance of Cadmium] which results in increased collagen fibril organization], in Lung (PMID 37022104)
- [Tetradecanoylphorbol Acetate co-treated with Cadmium Chloride] results in decreased contact inhibition, in Embryo, Mammalian, Fibroblasts, Cell Line (PMID 27432484)
- [Cadmium Chloride results in increased abundance of Cadmium] which affects copper ion homeostasis, in Lung (PMID 37022104)
- [[Cadmium Chloride results in increased abundance of Cadmium] which affects copper ion homeostasis] which results in decreased abundance of Copper, in Lung (PMID 37022104)
- Polystyrenes promotes the reaction [[[Cadmium Chloride results in increased abundance of Cadmium] which affects copper ion homeostasis] which results in decreased abundance of Copper], in Lung (PMID 37022104)
- [Cadmium Chloride results in increased abundance of Cadmium] which affects creatinine metabolic process, in Serum (PMID 26912277)
- [[Cadmium Chloride results in increased abundance of Cadmium] which affects creatinine metabolic process] which results in increased abundance of Creatinine, in Serum (PMID 26912277)
- [Cadmium Chloride results in increased abundance of Cadmium] which results in increased cysteine-type endopeptidase activity, in Myoblasts, Cell Line, Transformed (PMID 31048218)
- sodium bisulfide inhibits the reaction [[Cadmium Chloride results in increased abundance of Cadmium] which results in increased cysteine-type endopeptidase activity], in Myoblasts, Cell Line, Transformed (PMID 31048218)
- [Cadmium Chloride results in increased abundance of Cadmium] which results in decreased cytochrome-c oxidase activity, in Insulin-Secreting Cells, Cells, Cultured, Mitochondria (PMID 33038468)
- Acetylcysteine inhibits the reaction [Cadmium Chloride results in increased detection of oxidative stress], in Brain (PMID 24299490)
- [Cadmium Chloride results in increased abundance of Cadmium] which results in increased detection of oxidative stress, in Lung (PMID 37022104)
- [Cadmium Chloride results in increased abundance of Cadmium] which results in increased detection of oxidative stress, in Testis (PMID 35870590)
- [[Cadmium Chloride results in increased abundance of Cadmium] which results in increased detection of oxidative stress] which results in increased abundance of Malondialdehyde, in Lung (PMID 37022104)
- [[Cadmium Chloride results in increased abundance of Cadmium] which results in increased detection of oxidative stress] which results in increased abundance of Reactive Oxygen Species, in Testis (PMID 35870590)
- Cadmium Chloride results in increased detection of oxidative stress, in Brain (PMID 24299490)
- Polystyrenes promotes the reaction [[[Cadmium Chloride results in increased abundance of Cadmium] which results in increased detection of oxidative stress] which results in increased abundance of Malondialdehyde], in Lung (PMID 37022104)
- [Cadmium Chloride results in increased abundance of Cadmium] which affects DNA methylation involved in gamete generation, in Spermatozoa (PMID 33483743)
- Cadmium Chloride results in increased DNA modification, in Neural Stem Cells, Cell Line, Tumor (PMID 25111876)
- [Cadmium Chloride results in increased DNA modification] which results in increased abundance of 5-methyldeoxycytosine, in Neural Stem Cells, Cell Line, Tumor (PMID 25111876)
- [Cadmium Chloride results in increased DNA modification] which results in increased abundance of 8-Hydroxy-2'-Deoxyguanosine, in Neural Stem Cells, Cell Line, Tumor (PMID 25111876)
- [ABCG2 gene mutant form results in increased susceptibility to [Cadmium Chloride results in increased abundance of Cadmium]] which results in decreased embryo development, in Embryo, Mammalian (PMID 37941438)
- [ABCG2 gene mutant form results in increased susceptibility to [Cadmium Chloride results in increased abundance of Cadmium]] which results in decreased embryonic placenta development, in Embryo, Mammalian, Placenta (PMID 37941438)
- [[Cadmium Chloride results in increased abundance of Cadmium] which results in increased leukocyte migration involved in inflammatory response] which results in increased eosinophil migration, in Lung (PMID 39396604)
- [Cadmium Chloride results in increased abundance of Cadmium] which affects establishment of Sertoli cell barrier, in Sertoli Cells (PMID 28119612)
- [[Cadmium Chloride results in increased abundance of Cadmium] which affects estrogen biosynthetic process] which results in increased secretion of Estradiol, in Serum (PMID 31793751)
- [Cadmium Chloride results in increased abundance of Cadmium] which results in increased fat cell differentiation, in Tibia, Cancellous Bone (PMID 31793751)
- [Cadmium Chloride results in increased abundance of Cadmium] which affects fatty acid homeostasis, in Lung (PMID 30529385)
- Cadmium Chloride results in decreased feeding behavior (PMID 31014900)
- Cadmium Chloride results in decreased female meiosis I, in Oocytes (PMID 29287790)
- Cadmium Chloride affects folic acid transport, in Embryo, Mammalian (PMID 27417525)
- [Glucose co-treated with Cadmium Chloride] results in decreased glucagon secretion, in Pancreas, Glucagon-Secreting Cells, Cell Line, Tumor (PMID 36674557)
- [Cadmium Chloride co-treated with methylmercuric chloride] affects glucose homeostasis, in Blood (PMID 30629257)
- [Cadmium Chloride co-treated with methylmercuric chloride] results in decreased glucose homeostasis, in Serum (PMID 27814245)
- Cadmium Chloride results in decreased glucose homeostasis, in Blood, Serum (PMID 35172228, 37482320)
- [Cadmium Chloride results in increased abundance of Cadmium] which affects glucose homeostasis, in Blood (PMID 33259630)
- Cadmium Chloride results in increased glucose import, in Sertoli Cells, Cell Line (PMID 30615929)
- [Cadmium Chloride results in increased abundance of Cadmium] which results in decreased glutamate secretion, in Neurons, Cell Line, Tumor (PMID 30614199)
- Acetylcysteine inhibits the reaction [Cadmium Chloride results in decreased glutathione biosynthetic process], in Brain (PMID 24299490)
- Ascorbic Acid inhibits the reaction [Cadmium Chloride results in decreased glutathione biosynthetic process], in Brain (PMID 18548748)
- Cadmium Chloride affects glutathione biosynthetic process, in Brain (PMID 22101474)
- Cadmium Chloride results in decreased glutathione biosynthetic process, in Testis (PMID 21337715, 7661626)
- Cadmium Chloride results in decreased glutathione biosynthetic process, in Brain (PMID 18548748, 24299490)
- Cadmium Chloride results in decreased glutathione biosynthetic process, in Blood (PMID 24662163, 25502771)
- Cadmium Chloride results in increased glutathione biosynthetic process, in Liver (PMID 25528414)
- Curcumin inhibits the reaction [Cadmium Chloride results in decreased glutathione biosynthetic process], in Blood (PMID 24662163)
- Quercetin inhibits the reaction [Cadmium Chloride results in decreased glutathione biosynthetic process], in Testis (PMID 21337715)
- Taurine inhibits the reaction [Cadmium Chloride results in decreased glutathione biosynthetic process], in Brain (PMID 18548748)
- tetrahydrocurcumin inhibits the reaction [Cadmium Chloride results in decreased glutathione biosynthetic process], in Blood (PMID 25502771)
- Cadmium Chloride affects glutathione metabolic process, in Kidney Tubules, Proximal (PMID 26235813)
- Cadmium Chloride affects glutathione metabolic process, in Testis, Cell Line, Transformed (PMID 36731763)
- [Cadmium Chloride affects glutathione metabolic process] which results in decreased abundance of Glutathione, in Kidney Tubules, Proximal (PMID 26235813)
- [Cadmium Chloride affects glutathione metabolic process] which results in decreased abundance of Glutathione, in Testis, Cell Line, Transformed (PMID 36731763)
- [Cadmium Chloride affects glutathione metabolic process] which results in decreased abundance of Glutathione Disulfide, in Kidney Tubules, Proximal (PMID 26235813)
- [Cadmium Chloride affects glutathione metabolic process] which results in increased abundance of Glutathione Disulfide, in Testis, Cell Line, Transformed (PMID 36731763)
- [Cadmium Chloride results in increased abundance of Cadmium] which affects glutathione metabolic process, in Hippocampus (PMID 32735850)
- [Cadmium Chloride results in increased abundance of Cadmium] which affects glutathione metabolic process, in Serum (PMID 31876186)
- [[Cadmium Chloride results in increased abundance of Cadmium] which affects glutathione metabolic process] which results in decreased abundance of Glutathione, in Hippocampus (PMID 32735850)
- [[Cadmium Chloride results in increased abundance of Cadmium] which affects glutathione metabolic process] which results in decreased abundance of Glutathione, in Serum (PMID 31876186)
- Curcumin inhibits the reaction [[[Cadmium Chloride results in increased abundance of Cadmium] which affects glutathione metabolic process] which results in decreased abundance of Glutathione], in Hippocampus (PMID 32735850)
- Curcumin inhibits the reaction [[[Cadmium Chloride results in increased abundance of Cadmium] which affects glutathione metabolic process] which results in decreased abundance of Glutathione], in Serum (PMID 31876186)
- [HTT gene mutant form results in increased susceptibility to Cadmium Chloride] which results in increased glutathione metabolic process, in Corpus Striatum, Neurons, Cell Line (PMID 30399392)
- [[HTT gene mutant form results in increased susceptibility to Cadmium Chloride] which results in increased glutathione metabolic process] which results in decreased abundance of Glutathione, in Corpus Striatum, Neurons, Cell Line (PMID 30399392)
- Pioglitazone inhibits the reaction [[[Cadmium Chloride results in increased abundance of Cadmium] which affects glutathione metabolic process] which results in decreased abundance of Glutathione], in Hippocampus (PMID 32735850)
- Acetylcysteine inhibits the reaction [Cadmium Chloride results in decreased glutathione peroxidase activity], in Brain (PMID 24299490)
- Ascorbic Acid inhibits the reaction [Cadmium Chloride results in increased glutathione peroxidase activity], in Brain (PMID 18548748)
- Cadmium Chloride results in decreased glutathione peroxidase activity, in Brain (PMID 18548748, 24299490)
- Cadmium Chloride results in decreased glutathione peroxidase activity, in Testis (PMID 21337715, 22828241)
- [Cadmium Chloride results in increased abundance of Cadmium] which results in decreased glutathione peroxidase activity, in Liver, Cell Line (PMID 34952138)
- [Cadmium Chloride results in increased abundance of Cadmium] which results in decreased glutathione peroxidase activity, in Blood (PMID 31876186)
- Cadmium Chloride results in increased glutathione peroxidase activity, in Liver (PMID 25528414)
- Curcumin inhibits the reaction [[Cadmium Chloride results in increased abundance of Cadmium] which results in decreased glutathione peroxidase activity], in Blood (PMID 31876186)
- Quercetin inhibits the reaction [Cadmium Chloride results in decreased glutathione peroxidase activity], in Testis (PMID 21337715)
- Taurine inhibits the reaction [Cadmium Chloride results in decreased glutathione peroxidase activity], in Brain (PMID 18548748)
- Ascorbic Acid inhibits the reaction [Cadmium Chloride results in increased glutathione transferase activity], in Brain (PMID 18548748)
- Cadmium Chloride affects glutathione transferase activity, in Brain (PMID 22101474)
- Cadmium Chloride results in decreased glutathione transferase activity, in Testis (PMID 23395783)
- Cadmium Chloride results in decreased glutathione transferase activity, in Brain (PMID 18548748)
- Cadmium Chloride results in increased glutathione transferase activity, in Liver (PMID 25528414)
- gamma-oryzanol inhibits the reaction [Cadmium Chloride results in decreased glutathione transferase activity], in Testis (PMID 23395783)
- Taurine inhibits the reaction [Cadmium Chloride results in decreased glutathione transferase activity], in Brain (PMID 18548748)
- Cadmium Chloride affects glycolipid metabolic process, in Liver (PMID 37482320)
- [[Cadmium Chloride results in increased abundance of Cadmium] which affects oxidative phosphorylation] which results in increased glycolytic process, in Lung (PMID 34481905)
- [Cadmium Chloride results in increased abundance of Cadmium] which affects heart growth, in Embryo, Mammalian, Heart (PMID 35770551)
- [Cadmium Chloride results in increased abundance of Cadmium] which results in decreased hematopoietic stem cell differentiation, in Hematopoietic Stem Cells (PMID 29939372)
- [[[Cadmium Chloride results in increased abundance of Cadmium] which results in increased activity of CDC42 protein] which results in increased positive regulation of non-canonical Wnt signaling pathway] which results in decreased hematopoietic stem cell differentiation, in Hematopoietic Stem Cells (PMID 29939372)
- Cadmium Chloride results in decreased histone H4-K12 acetylation, in Germ Cells (PMID 29653258)
- Cadmium Chloride results in decreased histone H4-K5 acetylation, in Germ Cells (PMID 29653258)
- Acetylcysteine inhibits the reaction [Cadmium Chloride results in increased hydrogen peroxide biosynthetic process], in Cholinergic Neurons, Cell Line, Tumor (PMID 29253600)
